MRPL30: innate immunity interactions
Curated in InnateDB. Organism: Homo sapiens.

- ZNF22 interacts with MRPL30 (physical association). anti tag coimmunoprecipitation, epithelial cell, embryonic kidney cell line, PMID 26186194